Organism: Carboxydothermus hydrogenoformans (strain ATCC BAA-161 / DSM 6008 / Z-2901)

Sub-pathway: L-tryptophan from chorismate
Step 2 of 5: Anthranilate phosphoribosyltransferase, gene trpD (CHY_1585), UniProt Q3ABS0, EC 2.4.2.18
  N-(5-phospho-beta-D-ribosyl)anthranilate + diphosphate = 5-phospho-alpha-D-ribose 1-diphosphate + anthranilate [RHEA:11768]
  Cofactors: Mg(2+)
  Function: Catalyzes the transfer of the phosphoribosyl group of 5-phosphorylribose-1-pyrophosphate (PRPP) to anthranilate to yield N-(5'-phosphoribosyl)-anthranilate (PRA).
  Evidence for the pathway: by sequence model
Step 4 of 5: Indole-3-glycerol phosphate synthase, gene trpC (CHY_1584), UniProt Q3ABS1, EC 4.1.1.48
  1-(2-carboxyphenylamino)-1-deoxy-D-ribulose 5-phosphate + H(+) = (1S,2R)-1-C-(indol-3-yl)glycerol 3-phosphate + CO2 + H2O [RHEA:23476]
  Evidence for the pathway: by sequence model
Step 5 of 5: Tryptophan synthase alpha chain, gene trpA (CHY_1581), UniProt Q3ABS4, EC 4.2.1.20
  (1S,2R)-1-C-(indol-3-yl)glycerol 3-phosphate + L-serine = D-glyceraldehyde 3-phosphate + L-tryptophan + H2O [RHEA:10532]
  Evidence for the pathway: by sequence model

Pathway: L-tryptophan biosynthesis (amino-acid biosynthesis) in Carboxydothermus hydrogenoformans (strain ATCC BAA-161 / DSM 6008 / Z-2901).
